MNXR159218: Lipid A disaccaride synthase (Synechococcus elongatus 7942)

Reaction: Lipid A Disaccharide (cyanobacterial) + UDP = 2,3-Bis(3-hydroxyhexadecanoyl)-beta-D-glucosaminyl 1-phosphate + UDP-2,3-bis(3-hydroxyhexadecanoyl)glucosamine
Not balanced or not checked.
Compounds:
- Lipid A Disaccharide (cyanobacterial) (MNXM1093294; biggM:lipidAds2)
- UDP (MNXM1102128; chebi:58223), C9H11N2O12P2, charge -3, SMILES O=C1C=CN([C@@H]2O[C@H](COP(=O)([O-])OP(=O)([O-])[O-])[C@@H](O)[C@H]2O)C(=O)N1
- 2,3-Bis(3-hydroxyhexadecanoyl)-beta-D-glucosaminyl 1-phosphate (MNXM1093297; biggM:lipidX2)
- UDP-2,3-bis(3-hydroxyhexadecanoyl)glucosamine (MNXM1094334; biggM:u23ga2)

The same reaction in each source database:
- BiGG LPADSS2 (Lipid A disaccaride synthase (Synechococcus elongatus 7942)): H+ + UDP C9H11N2O12P2 + Lipid A Disaccharide (cyanobacterial) = 2,3-Bis(3-hydroxyhexadecanoyl)-beta-D-glucosaminyl 1-phosphate + UDP-2,3-bis(3-hydroxyhexadecanoyl)glucosamine
